map3k7 (ZFIN:ZDB-GENE-041001-135)
Organism: Danio rerio
Type: Gene Ontology causal activity model

Annotated activities:
- map3k7 acts causally upstream of or within blood vessel morphogenesis [genetic interaction: PMID 16556914]